Automatic matches of the figure's words to Homo sapiens gene names (unchecked): PAX8, BCL2, TP53, FOXM1, AURKB, PLK1

Caption: (A) Proposed role for PAX8 in amplifying the FOXM1 pathway in HGSC. Percentages of patient samples with alterations in these genes are highlighted in grey boxes. (B) A model of the effect forced PAX8 expression in MOSE cells has on the FOXM1 pathway.
Paper: Loss of PAX8 in high-grade serous ovarian cancer reduces cell survival despite unique modes of action in the fallopian tube and ovarian surface epithelium. Laura H. Rodgers, et al. Oncotarget. 2016 May 31;7(22):32785-32795. PMC5078051, Figure 6
Pathway figure: Loss of PAX8 in high-grade serous ovarian cancer reduces cell survival despite unique modes of action in the fallopian tube and ovarian surface epithelium
